Organism: Homo sapiens
Source: HGNC, functional category of intercellular communication
Parent category: ligand

Members (6):
CSH1, CSH2, CSHL1, GH1, GH2, PRL

Category: growth hormone